# MITF (melanocyte inducing transcription factor)

Organism: Homo sapiens
Source: HTRIdb
Content: experimentally verified transcription factor binding to human genes, grouped by technique and paper

Electrophoretic Mobility Shift Assay, PMID 11085749 (1):
HOXB4

Electrophoretic Mobility Shift Assay, PMID 18451137 (1):
BIRC7
